Compound: linoleate-esterified acylceramide
KEGG compound C23029
Also called: Acylceramide; Acyl-Cer

[Properties]
- Formula: C50H93NO5(C2H4)n

[Pathways]
- Cornified envelope formation (map04382)

[Networks]
- Cornified envelope formation (nt06545)

[Cross-references]
- PubChem: 513131680
